Target: serine/threonine kinase 39
Class: enzyme
Family: FRAY subfamily
Genes: human STK39; mouse Stk39; rat Stk39

Ligands:
aplithianine A (inhibitor, inhibition; pIC50 7.5; human; PMID 37843072)